Methylmercury Compounds
Huso huso, Comparative Toxicogenomics Database, MeSH D008767

Methylmercury Compounds affects the expression of protein:
- ACO2, KRT8 (PMID 20403756)
